Possible Homo sapiens genes, matched automatically to the figure's text: CDK2, ATM, ATR, FES, BID, MYC, BAX, CASP9, CASP3, MDM2, PERP, TSC2, PTEN, COP1

Caption: Gene ontology (GO) analysis using the DAVID software. Role of the affected genes within the p53 signaling pathway.
Paper: Genetic changes observed in a case of adult pilocytic astrocytoma revealed by array CGH analysis. Nives Pećina-Šlaus, et al. Mol Cytogenet. 2014;7:95. PMC4300045, F3
Pathway figure: Gene ontology (GO) analysis using the DAVID software
